Differentially expressed miRNA gene targets in the insulin signaling pathway
Maternal chromium restriction induces insulin resistance in adult mice offspring through miRNA. Qian Zhang, et al. Int J Mol Med. 2018 Mar;41(3):1547-1559. PMC5819906, F6

Differentially expressed miRNA gene targets in the insulin signaling pathway. Red represents upregulation; green represents downregulation.

Automatic matches of the figure's words to Homo sapiens gene names (unchecked): FAS, FOXO1, INSR, INS, TSC2, RHEB, BAD, MTOR, EIF4E
